Organism: Streptantibioticus cattleyicolor (strain ATCC 35852 / DSM 46488 / JCM 4925 / NBRC 14057 / NRRL 8057) (Streptomyces cattleya)

Member: L-propargylglycine--L-glutamate ligase, gene besA (SCATT_p06910), UniProt G8XHD8, EC 6.3.2.-
  L-propargylglycine + L-glutamate + ATP => L-gamma-glutamyl-L-propargylglycine + ADP + phosphate + H(+) [RHEA:59896] PMID:30867596
  Function: Involved in the biosynthesis of terminal alkyne-containing amino acids such as L-beta-ethynylserine, that are produced as antibiotics by S.cattleya. Catalyzes the ATP-dependent ligation of L-propargylglycine to L-glutamate to form the dipeptide L-gamma-glutamyl-L-propargylglycine. Is selective for L-propargylglycine over norvaline, allylglycine and the standard proteinogenic amino acids, except L-cysteine which can be used as a substrate to a lesser extent.
  Evidence for the pathway: experimental (PMID:30867596)
Member: L-2-amino-4-chloropent-4-enoate dechlorinase/desaturase, gene besB (SCATT_p06900), UniProt G8XHD7, EC 4.5.1.-
  L-2-amino-4-chloropent-4-enoate => L-propargylglycine + chloride + H(+) [RHEA:59892] PMID:30867596
  Cofactors: pyridoxal 5'-phosphate
  Function: Involved in the biosynthesis of terminal alkyne-containing amino acids such as L-propargylglycine (Pra) and L-beta-ethynylserine, that are produced as antibiotics by S.cattleya. Catalyzes gamma-elimination of chloride from 4-chloro-allyl-L-glycine (also named L-2-amino-4-chloropent-4-enoate), followed by an isomerization, to form the terminal-alkyne product L-propargylglycine.
  Evidence for the pathway: experimental (PMID:30867596)
Member: 4-chloro-allylglycine synthase, gene besC (SCATT_p06890), UniProt F8JJ25, EC 1.14.99.-
  4-chloro-L-lysine + AH2 + O2 => L-2-amino-4-chloropent-4-enoate + formaldehyde + A + NH4(+) + H2O [RHEA:59888] PMID:30867596
  Cofactors: Fe(2+)
  Function: Involved in the biosynthesis of terminal alkyne-containing amino acids such as L-propargylglycine (Pra) and L-beta-ethynylserine, that are produced as antibiotics by S.cattleya. Catalyzes an oxidative C-C bond cleavage in 4-chloro-L-lysine to form 4-chloro-allyl-L-glycine (also named L-2-amino-4-chloropent-4-enoate), with release of formaldehyde and ammonia. Is also able to react with L-lysine directly to produce allylglycine in vitro.
  Evidence for the pathway: experimental (PMID:30867596)
Member: L-lysine 4-chlorinase, gene besD (SCATT_p06880), UniProt G8XHD5, EC 1.14.20.-
  L-lysine + chloride + 2-oxoglutarate + O2 + H(+) => 4-chloro-L-lysine + succinate + CO2 + H2O [RHEA:59884] PMID:30867596
  Cofactors: Fe(2+)
  Function: Involved in the biosynthesis of terminal alkyne-containing amino acids such as L-propargylglycine (Pra) and L-beta-ethynylserine, that are produced as antibiotics by S.cattleya. Catalyzes the chlorination of L-lysine at the C4 position, leading to the production of 4-chloro-L-lysine.
  Evidence for the pathway: experimental (PMID:30867596)
Member: L-gamma-glutamyl-L-propargylglycine hydroxylase, gene besE (SCATT_p06870), UniProt F8JJ27, EC 1.14.11.-
  L-gamma-glutamyl-L-propargylglycine + 2-oxoglutarate + O2 => L-gamma-glutamyl-(3R)-L-beta-ethynylserine + succinate + CO2 [RHEA:59900] PMID:30867596
  Cofactors: Fe(2+)
  Evidence for the pathway: experimental (PMID:30867596)
Member: 2-(S-pantetheinyl)-carbapenam-3-carboxylate methyltransferase, gene thnK (SCATT_p09050), UniProt Q83XP3, EC 2.1.1.394
  (2R,3R,5R)-2-(S-pantetheinyl)-carbapenam-3-carboxylate + AH2 + 2 S-adenosyl-L-methionine => (2R,3R,5S,6R)-6-(methyl)-2-(S-pantetheinyl)-carbapenam-3-carboxylate + 5'-deoxyadenosine + L-methionine + A + S-adenosyl-L-homocysteine + 2 H(+) [RHEA:79659] PMID:26240322, PMID:31774078, PMID:36042702
  (2R,3R,5S,6R)-6-(methyl)-2-(S-pantetheinyl)-carbapenam-3-carboxylate + AH2 + 2 S-adenosyl-L-methionine => (2R,3R,5S,6R)-6-(ethyl)-2-(S-pantetheinyl)-carbapenam-3-carboxylate + 5'-deoxyadenosine + L-methionine + A + S-adenosyl-L-homocysteine + 2 H(+) [RHEA:79663] PMID:26240322, PMID:31774078
  Cofactors: [4Fe-4S] cluster, cob(II)alamin
  Evidence for the pathway: experimental (PMID:26240322, PMID:12725858)
Member: 2-(S-pantetheinyl)-carbapenam-3-carboxylate synthase, gene thnL (SCATT_p09040), UniProt Q83XP2, EC 4.4.1.44
  (3S,5S)-carbapenam-3-caboxylate + (R)-pantetheine + S-adenosyl-L-methionine => (2R,3R,5R)-2-(S-pantetheinyl)-carbapenam-3-carboxylate + 5'-deoxyadenosine + L-methionine + H(+) [RHEA:85515] PMID:35969793
  Cofactors: [4Fe-4S] cluster, cob(II)alamin
  Evidence for the pathway: experimental (PMID:12725858, PMID:21263049, PMID:35969793)

Pathway: Antibiotic biosynthesis in Streptantibioticus cattleyicolor (strain ATCC 35852 / DSM 46488 / JCM 4925 / NBRC 14057 / NRRL 8057) (Streptomyces cattleya).
